MntR regulon
Leifsonia xyli subsp. xyli str. CTCB07, RegPrecise 3

Biological process: Manganese homeostasis
Effector: Manganese ion, (Mn2+)
Regulator family: DtxR
Regulator locus tag: Lxx03210
Regulog: MntR - Micrococcineae
Regulator type: Transcription factor
Regulation mode: repressor
Size: 1 genes in 1 operons
Method: comparative genomics reconstruction; positions are relative to the first gene's start codon

Regulated operons:
- mntH. Site: GTTAGTCTCACCTAAC at -62 (score 3.6). Genes: mntH (Lxx20950): Manganese transport protein MntH.
